# ETR1

Organism: Arabidopsis thaliana
Source: iPTMnet
Note: the organism is that of the substrates

Substrates (phosphorylation sites) (1):
- ETR1 (Signal transduction histidine kinase, hybrid-type, ethylene sensor): H353 (UniProt); PMID 20591837
